Organism: Solibacter usitatus (strain Ellin6076)

Sub-pathway: CMP-3-deoxy-D-manno-octulosonate from 3-deoxy-D-manno-octulosonate and CTP
Step 1 of 1: 3-deoxy-manno-octulosonate cytidylyltransferase, gene kdsB (Acid_6216), UniProt Q01T78, EC 2.7.7.38
  3-deoxy-alpha-D-manno-oct-2-ulosonate + CTP = CMP-3-deoxy-beta-D-manno-octulosonate + diphosphate [RHEA:23448]
  Location: Cytoplasm
  Evidence for the pathway: by sequence model

Pathway: CMP-3-deoxy-D-manno-octulosonate biosynthesis (nucleotide-sugar biosynthesis) in Solibacter usitatus (strain Ellin6076).
